Curated chemical-gene interactions, Comparative Toxicogenomics Database
Organism: Gallus gallus

The compound results in increased expression of protein:
- CALB1 (PMID 11435522)

Interactions in context:
- [the compound co-treated with Calcium] results in decreased expression of CALB1 mRNA (PMID 11435522)

Compound: Aluminum Chloride (MeSH D000077410)
